Phenazines
Xenopus laevis, Comparative Toxicogenomics Database, MeSH D010619

Phenazines results in increased expression of protein:
- GSR (PMID 17091503)
